Phenazine biosynthesis in Corynebacterium striatum
Subsystem of iCstrKCNa01FB23 (BioModels MODEL2304270005), a genome-scale metabolic model of Corynebacterium striatum. It holds 1 reaction and 3 genes.

1. Anthranilate synthase (ANS), EC 4.1.3.27
   Chorismate + L-Glutamine → Anthranilate + L-Glutamate + H+ + Pyruvate  (cytosol)
   Genes: WP_086890493 or WP_086890494 or (WP_086890493 and WP_086890495) or (WP_086890494 and WP_086890495)

Genes: WP_086890493, WP_086890494, WP_086890495